Candidate Homo sapiens genes, from OCR of the figure and alias matching: FADD, BAD, BAX, BID

Caption: The proposed model of GS-mediated apoptosis in HNSCC cells. Our results demonstrated GS targets 14-3-3 zeta to initiate apoptosis through the intrinsic mitochondrial pathway by releasing Bad from its inhibitory action. Activation of PP2A inhibited association of Bad with 14-3-3 zeta resulting in its accumulation on outer mitochondrial membrane, altering its membrane potential. This releases cytochrome c, activating the downstream caspases - caspase 9 and caspase 3. In addition, treatment with GS induces expression of CD95/Fas receptors leading to caspase 8 activation in head and neck cancer cells.
Paper: 14-3-3 zeta is a molecular target in guggulsterone induced apoptosis in Head and Neck cancer cells. Muzafar A Macha, et al. BMC Cancer. 2010;10:655-655. PMC3002356, Figure 6
Pathway figure: Proposed model of GS-mediated apoptosis in HNSCC cells
